Type: protein
Organism: Homo sapiens

Targets:
[this protein] up-regulates OPRM1 by binding. PMID 19289571
[this protein] is a component of OST-A complex (complex). PMID 31831667
[this protein] is a component of OST-B complex (complex). PMID 31831667

Regulator: RPN1
Identifier: P04843
Protein name: Dolichyl-diphosphooligosaccharide--protein glycosyltransferase subunit 1